L-valine biosynthesis in Aliarcobacter butzleri (strain RM4018) (Arcobacter butzleri)

Class: Amino-acid biosynthesis

Sub-pathway: L-valine from pyruvate
Step 2 of 4: Ketol-acid reductoisomerase (NADP(+)), gene ilvC (Abu_0237), UniProt A8ERD8, EC 1.1.1.86
  (2R)-2,3-dihydroxy-3-methylbutanoate + NADP(+) = (2S)-2-acetolactate + NADPH + H(+) [RHEA:22068]
  (2R,3R)-2,3-dihydroxy-3-methylpentanoate + NADP(+) = (S)-2-ethyl-2-hydroxy-3-oxobutanoate + NADPH + H(+) [RHEA:13493]
  Cofactors: Mg(2+)
  Function: Involved in the biosynthesis of branched-chain amino acids (BCAA). Catalyzes an alkyl-migration followed by a ketol-acid reduction of (S)-2-acetolactate (S2AL) to yield (R)-2,3-dihydroxy-isovalerate. In the isomerase reaction, S2AL is rearranged via a Mg-dependent methyl migration to produce 3-hydroxy-3-methyl-2-ketobutyrate (HMKB). In the reductase reaction, this 2-ketoacid undergoes a metal-dependent reduction by NADPH to yield (R)-2,3-dihydroxy-isovalerate.
  Evidence for the pathway: by sequence model
Step 3 of 4: Dihydroxy-acid dehydratase, gene ilvD (Abu_2100), UniProt A8EWJ4, EC 4.2.1.9
  (2R)-2,3-dihydroxy-3-methylbutanoate => 3-methyl-2-oxobutanoate + H2O [RHEA:24809]
  (2R,3R)-2,3-dihydroxy-3-methylpentanoate => (S)-3-methyl-2-oxopentanoate + H2O [RHEA:27694]
  Cofactors: [2Fe-2S] cluster, Mg(2+)
  Function: Functions in the biosynthesis of branched-chain amino acids. Catalyzes the dehydration of (2R,3R)-2,3-dihydroxy-3-methylpentanoate (2,3-dihydroxy-3-methylvalerate) into 2-oxo-3-methylpentanoate (2-oxo-3-methylvalerate) and of (2R)-2,3-dihydroxy-3-methylbutanoate (2,3-dihydroxyisovalerate) into 2-oxo-3-methylbutanoate (2-oxoisovalerate), the penultimate precursor to L-isoleucine and L-valine, respectively.
  Evidence for the pathway: by sequence model
